A pathway curated in 675 organisms.

Members:
- Bifunctional protein GlmU (EC 2.7.7.23, 2.3.1.157), 596 proteins: alpha-D-glucosamine 1-phosphate + acetyl-CoA = N-acetyl-alpha-D-glucosamine 1-phosphate + CoA + H(+); N-acetyl-alpha-D-glucosamine 1-phosphate + UTP + H(+) = UDP-N-acetyl-alpha-D-glucosamine + diphosphate
- UDP-3-O-acylglucosamine N-acyltransferase (EC 2.3.1.191), 280 proteins: a UDP-3-O-[(3R)-3-hydroxyacyl]-alpha-D-glucosamine + a (3R)-hydroxyacyl-[ACP] = a UDP-2-N,3-O-bis[(3R)-3-hydroxyacyl]-alpha-D-glucosamine + holo-[ACP] + H(+)
- Lipid-A-disaccharide synthase (EC 2.4.1.182), 192 proteins: a lipid X + a UDP-2-N,3-O-bis[(3R)-3-hydroxyacyl]-alpha-D-glucosamine = a lipid A disaccharide + UDP + H(+)
- UDP-3-O-acylglucosamine N-acyltransferase 1 (EC 2.3.1.191), 12 proteins: a UDP-3-O-[(3R)-3-hydroxyacyl]-alpha-D-glucosamine + a (3R)-hydroxyacyl-[ACP] = a UDP-2-N,3-O-bis[(3R)-3-hydroxyacyl]-alpha-D-glucosamine + holo-[ACP] + H(+)
- UDP-3-O-acylglucosamine N-acyltransferase 2 (EC 2.3.1.191), 12 proteins: a UDP-3-O-[(3R)-3-hydroxyacyl]-alpha-D-glucosamine + a (3R)-hydroxyacyl-[ACP] = a UDP-2-N,3-O-bis[(3R)-3-hydroxyacyl]-alpha-D-glucosamine + holo-[ACP] + H(+)
- Lipid A 4'-phosphatase (EC 3.1.-.-), 6 proteins
- Lipid A 1-phosphatase (EC 3.1.-.-), 5 proteins
- Lipid-A-disaccharide synthase 1 (EC 2.4.1.182), 3 proteins: a lipid X + a UDP-2-N,3-O-bis[(3R)-3-hydroxyacyl]-alpha-D-glucosamine = a lipid A disaccharide + UDP + H(+)
- Lipid-A-disaccharide synthase 2 (EC 2.4.1.182), 3 proteins: a lipid X + a UDP-2-N,3-O-bis[(3R)-3-hydroxyacyl]-alpha-D-glucosamine = a lipid A disaccharide + UDP + H(+)
- Phosphoethanolamine transferase EptA (EC 2.7.-.-), 2 proteins
- UDP-N-acetylglucosamine 3-dehydrogenase (EC 1.1.1.374), 1 protein: UDP-N-acetyl-alpha-D-glucosamine + NAD(+) = UDP-2-acetamido-3-dehydro-2-deoxy-alpha-D-glucopyranose + NADH + H(+)
- UDP-N-acetyl-3-dehydro-alpha-D-glucosamine 3-aminotransferase (EC 2.6.1.122), 1 protein: UDP-2-acetamido-3-amino-2,3-dideoxy-alpha-D-glucopyranose + 2-oxoglutarate = UDP-2-acetamido-3-dehydro-2-deoxy-alpha-D-glucopyranose + L-glutamate
- UDP-3-O-acylglucosamine N-acyltransferase 3 (EC 2.3.1.191), 1 protein: a UDP-3-O-[(3R)-3-hydroxyacyl]-alpha-D-glucosamine + a (3R)-hydroxyacyl-[ACP] = a UDP-2-N,3-O-bis[(3R)-3-hydroxyacyl]-alpha-D-glucosamine + holo-[ACP] + H(+)
- Lipid A galacturonosyltransferase RgtD (EC 2.4.1.-), 1 protein

Pathway: LPS lipid A biosynthesis (bacterial outer membrane biogenesis).
